MNXR197687: A galactosidase stachyose

Reaction: raffinose + D-Galactose = stachyose + H2O
Mass and charge balanced.
EC numbers: 3.2.1.22 (alpha-galactosidase); 3.2.1.26 (beta-fructofuranosidase)

The same reaction in each source database:
- BiGG GALS4 (A galactosidase stachyose): D-Galactose + Raffinose C18H32O16 = H2O H2O + Stachyose C24H42O21
- BiGG STACHGALACT: D-Galactose + Raffinose C18H32O16 = H2O H2O + Stachyose
- BiGG SYGH (Stachyose galactohydrolase): D-Galactose + Raffinose C18H32O16 = H2O H2O + Stachyose
